Organism: Rattus norvegicus
Source: PhosphoSitePlus regulatory sites

Modified sites with a known effect (1):
- S100 phosphorylation: NPRKYLRsVGDGETV | domain CSD | function: intracellular localization | process: transcription, induced | note: nuclear localization, Phospho-YB-1(Ser100) is necessary for expression of select FSH target genes | PMID 27080258

Protein: Ybx1 (Y box binding protein 1)
Protein type: RNA processing; RNA splicing; RNA-binding; Transcription factor
UniProt: P62961
